Organism: Purpureocillium lilacinum PLBJ-1
Core enzymes: HR-PKS, HR-PKS, NRPS

Genes, in cluster order
- lcsG (VFPBJ_02521; OAQ83753.1): methyltransferase LcsG
- lcsH (VFPBJ_02522; OAQ83754.1): ABC transporter LcsH
- lcsI (VFPBJ_02523; OAQ83755.1): cytochrome P450 monooxygenase LcsI
- lcsJ (VFPBJ_02524; OAQ83756.1): thioesterase LcsJ
- lcsK (VFPBJ_02525; OAQ83757.1): cytochrome P450 monooxygenase LcsK
- lcsL (VFPBJ_11780; OAQ83758.1): transcription factor LcsL
- lcsM (VFPBJ_02526; OAQ83759.1): hypothetical protein LcsM
- lcsB (VFPBJ_02527; OAQ83760.1): polyketide synthase LcsB
- lcsN (VFPBJ_02528; OAQ83761.1): cytochrome P450 monooxygenase LcsN
- lcsO (VFPBJ_02529; OAQ83762.1): ABC transporter LcsO
- lcsP (VFPBJ_02530; OAQ83763.1): aminotransferase LcsP
- lcsF (VFPBJ_02531; OAQ83764.1): transcription factor LcsF
- lcsC (VFPBJ_02532; OAQ83765.1): polyketide synthase LcsC
- lcsD (VFPBJ_02533; OAQ83766.1): CoA ligase LcsD
- lcsQ (VFPBJ_11781; OAQ83767.1): tRNA synthetase LcsQ
- lcsR (VFPBJ_02534; OAQ83768.1): metallo-beta-lactamase-like hydrolase LcsR
- lcsE (VFPBJ_02535; OAQ83769.1): thioesterase LcsE
- lcsS (VFPBJ_02536; OAQ83770.1): hypothetical protein LcsS
- lcsT (VFPBJ_02538; OAQ83771.1): short-chain dehydrogenase/reductase LcsT
- lcsA (VFPBJ_02539; OAQ83772.1): nonribosomal peptide synthetase LcsA

References: PMID 27416025, doi:10.1371/journal.ppat.1005685

The cluster makes leucinostatins A (FunBGCs FBGC00323).